MNXR120658: reaction in the MetaNetX namespace

Reaction: (8Z,11Z,14Z)-eicosatrienoyl-CoA + 2 an oxidized b-type cytochrome + 2 H2O = (11Z,14Z)-eicosadienoyl-CoA + 2 a reduced b-type cytochrome + O2
Not balanced or not checked.
EC numbers: 1.14.19

The same reaction in each source database:
- MetaCyc RXN-17105: (11Z,14Z)-icosadienoyl-CoA + dioxygen + 2 a ferrocytochrome b5 + 2 H+ => dihomo gamma-linolenoyl-CoA + 2 H2O + 2 a ferricytochrome b5
